Caption: Pathways and network analysis of the wash, supernatant, and exoproteome revealed significant differential expression in various biological processes. Upregulation was observed in pathways related to glycolysis, tricarboxylic acid (TCA) cycle, Sec-dependent pathway, Type II secretion pathway, chemotaxis, two-component system, quorum sensing, proteases, and adhesins. In the visual representation, red indicates the upregulated proteins, while black represents the peptide abundance in the individual fractions
Paper: Exoproteome Profiling
Reveals Increased Secretion
of Adhesins and Proteases by Leptospira interrogans to Facilitate Host Colonization and Immune Modulation. Abhijit Sarma, et al. ACS Omega. 2025 Jul 27;10(30). PMC12332550, F7
Pathway figure: Pathways and network analysis of the wash, supernatant, and exoproteome revealed significant differential expression in various biological processes
